NSRP1: innate immunity interactions
Curated in InnateDB. Organism: Homo sapiens.

- APP physically associates with NSRP1 (CCDC55) (physical association). protein array, PMID 21832049